Ortholog: regulator of nonsense transcripts 3
KEGG ortholog K14328
Symbol: UPF3, RENT3

[Pathways]
  Nucleocytoplasmic transport (map03013)
  mRNA surveillance pathway (map03015)

[Diseases]
  X-linked syndromic intellectual developmental disorder (H00658)

[Functional classification]
  KEGG Orthology (KO) > Brite Hierarchies > Protein families: genetic information processing > Messenger RNA biogenesis
  Messenger RNA biogenesis > Eukaryotic type > mRNA surveillance and transport factors > Surveillance factors > Surveillance complex
  Messenger RNA biogenesis > Eukaryotic type > mRNA surveillance and transport factors > mRNA cycle factors > P-body specific factors

[Genes in model organisms]
  Homo sapiens (human): UPF3B, UPF3A
  Mus musculus (house mouse): Upf3a, Upf3b
  Drosophila melanogaster (fruit fly): Upf3
  Caenorhabditis elegans (nematode): smg-4
  Saccharomyces cerevisiae (budding yeast): UPF3
  Arabidopsis thaliana (thale cress): UPF3
  Rattus norvegicus (rat): Upf3b, Upf3a
  Danio rerio (zebrafish): upf3b, upf3a
  Schizosaccharomyces pombe (fission yeast): upf3
  Oryza sativa japonica (Japanese rice): 4335928

[References]
  Chamieh H et al. NMD factors UPF2 and UPF3 bridge UPF1 to the exon junction complex and stimulate its RNA helicase activity. Nat Struct Mol Biol 15:85-93 (2008) doi:10.1038/nsmb1330
  Chan WK et al. A UPF3-mediated regulatory switch that maintains RNA surveillance. Nat Struct Mol Biol 16:747-53 (2009) doi:10.1038/nsmb.1612
